Organism: Homo sapiens
Source: CollecTRI2
Regulator class: DNA-binding transcription factor
Content: signed links from curated resources and from text mining of abstracts (ExTRI2); counts in brackets are statements of an increase or a decrease

Activated targets (1):
- GATA4 (GATA binding protein 4): ExTRI2 (3 up, 0 down); PMID 30061196

Repressed targets (1):
- FGF8 (fibroblast growth factor 8): ExTRI2; PMID 25053430

Targets with no sign in the literature, given a positive sign by the database's default rules (1):
- RARB (retinoic acid receptor beta): ExTRI2; PMID 20164929

Regulator: RERE (arginine-glutamic acid dipeptide repeats)
